OSR1: pathway-derived functional interactions
Reactome functional interaction network. Organism: Homo sapiens.

- OSR1 acts on and is inhibited (-) by [activation, inhibition] FOXC1, FOXC2.
- OSR1 is acted on by [expression control] CTBP2, SUZ12.
- OSR1 is functionally linked, without direction, to [same reaction] BMP4, FGF2, LHX1, PAX2.